Mitochondrial pathway: Malate-aspartate shuttle
Species: Homo sapiens
Database: MitoCarta3.0 (Rath et al. 2021, PMID:33174596)
Parent terms: is a Carbohydrate metabolism

Members (6):
- GOT2 (glutamic-oxaloacetic transaminase 2): (inner membrane)
- MDH2 (malate dehydrogenase 2): (matrix)
- SLC25A10 (solute carrier family 25 member 10): (inner membrane)
- SLC25A11 (solute carrier family 25 member 11): (inner membrane)
- SLC25A12 (solute carrier family 25 member 12): (inner membrane)
- SLC25A13 (solute carrier family 25 member 13): (inner membrane)
